Reaction: N(6)-[(R)-dihydrolipoyl]-L-lysyl-[protein] (MNXM1090137) + (6R)-5,10-methylene-5,6,7,8-tetrahydrofolate (MNXM1102150) + NH4(+) (MNXM729302) = N(6)-[(R)-S(8)-aminomethyldihydrolipoyl]-L-lysyl-[protein] (MNXM1090146) + (6S)-5,6,7,8-tetrahydrofolate (MNXM1103936)
Not balanced or not checked.

The same reaction in each source database:
- Rhea: N(6)-[(R)-S(8)-aminomethyldihydrolipoyl]-L-lysyl-[protein] + (6S)-5,6,7,8-tetrahydrofolate = N(6)-[(R)-dihydrolipoyl]-L-lysyl-[protein] + (6R)-5,10-methylene-5,6,7,8-tetrahydrofolate + NH4(+)

Names: aminomethyltransferase
EC numbers: 2.1.2.10 (aminomethyltransferase)
Source identifiers: Rhea 16945
MetaNetX MNXR165842
